Type: peptide

Targets:
- Kv1.1 [Kcna1] (channel blocker; pIC50 6.3; mouse; PMID 7517498)
- Kv1.2 [Kcna2] (channel blocker; pIC50 6.4; rat; PMID 7517498)
- Kv1.6 [KCNA6] (channel blocker; pIC50 8.0; human; PMID 2347305)

Ligand: mast cell degranulating peptide